Organism: Pseudomonas aeruginosa PAO1
Location: Unknown
Specific function: DNA binding

Gene Ontology
Function: DNA binding

Protein: probable transcriptional regulator (PA0828)